Ethanolamine degradation in Salmonella paratyphi B (strain ATCC BAA-1250 / SPB7)

Class: Amine and polyamine degradation

Member: Ethanolamine ammonia-lyase small subunit, gene eutC (SPAB_00496), UniProt A9N329, EC 4.3.1.7
  ethanolamine = acetaldehyde + NH4(+) [RHEA:15313]
  Cofactors: adenosylcob(III)alamin
  Location: Bacterial microcompartment
  Evidence for the pathway: by sequence model
